Reaction: D-alanine + ubiquinone-8 + H2O = ubiquinol-8 + pyruvate + NH4(+)
Mass and charge balanced.
Compounds:
- D-alanine (MNXM1105731; chebi:57416), C3H7NO2, charge 0, SMILES C[C@@H]([NH3+])C(=O)[O-]
- ubiquinone-8 (MNXM1368798; chebi:61683), C49H74O4, charge 0, SMILES COC1=C(OC)C(=O)C(C/C=C(\C)CC/C=C(\C)CC/C=C(\C)CC/C=C(\C)CC/C=C(\C)CC/C=C(\C)CC/C=C(\C)CCC=C(C)C)=C(C)C1=O
- H2O (WATER; mnx:WATER), H2O, charge 0, SMILES [H]O[H]
- ubiquinol-8 (MNXM191; chebi:61682), C49H76O4, charge 0, SMILES COC1=C(O)C(C)=C(C/C=C(\C)CC/C=C(\C)CC/C=C(\C)CC/C=C(\C)CC/C=C(\C)CC/C=C(\C)CC/C=C(\C)CCC=C(C)C)C(O)=C1OC
- pyruvate (MNXM23; chebi:15361), C3H3O3, charge -1, SMILES CC(=O)C(=O)[O-]
- NH4(+) (MNXM729302; chebi:28938), H4N, charge 1, SMILES [H][N+]([H])([H])[H]

The same reaction in each source database:
- ModelSEED: H2O + D-Alanine + Ubiquinone-8 = NH3 + Pyruvate + Ubiquinol-8

Names: D-alanine dehydrogenase; DALADEHYDROG-RXN.c.metaexp.CPD-9956_UBIQUINONE-8; DALADEHYDROG-RXN.p.metaexp.CPD-9956_UBIQUINONE-8
EC numbers: 1.4.5.-
Source identifiers: ModelSEED rxn36673, ModelSEED rxn36678
MetaNetX MNXR181968
